Organism: Homo sapiens
Source: CollecTRI2
Regulator class: candidate transcription cofactor
Content: signed links from curated resources and from text mining of abstracts (ExTRI2); counts in brackets are statements of an increase or a decrease

Activated targets (5):
- SNAI2 (snail family transcriptional repressor 2): ExTRI2; PMID 36712590
- MMP2 (matrix metallopeptidase 2): ExTRI2; PMID 25199469, 36712590
- VIM (vimentin): ExTRI2; PMID 36712590
- TWIST1 (twist family bHLH transcription factor 1): ExTRI2; PMID 36712590
- SNAI1 (snail family transcriptional repressor 1): ExTRI2; PMID 36712590

Targets with no sign in the literature, given a positive sign by the database's default rules (8):
- DLX1 (distal-less homeobox 1): ExTRI2; PMID 20034071
- DLX2 (distal-less homeobox 2): ExTRI2; PMID 20034071
- FGFR3 (fibroblast growth factor receptor 3): ExTRI2; PMID 30697528
- MMP1 (matrix metallopeptidase 1): ExTRI2; PMID 25199469
- MMP14 (matrix metallopeptidase 14): ExTRI2; PMID 25199469
- MMP3 (matrix metallopeptidase 3): ExTRI2; PMID 25199469
- RUNX2 (RUNX family transcription factor 2): ExTRI2; PMID 25199469
- TGFB1 (transforming growth factor beta 1): ExTRI2; PMID 25199469

Regulator: COL5A2 (collagen type V alpha 2 chain)
